Pathway: IMP biosynthesis via de novo pathway
Organism: Escherichia coli O8 (strain IAI1)

Class: Purine metabolism

Sub-pathway: 5-amino-1-(5-phospho-D-ribosyl)imidazole from N(2)-formyl-N(1)-(5-phospho-D-ribosyl)glycinamide
Step 2 of 2: Phosphoribosylformylglycinamidine cyclo-ligase, gene purM (ECIAI1_2551), UniProt B7M7K3, EC 6.3.3.1
  2-formamido-N(1)-(5-O-phospho-beta-D-ribosyl)acetamidine + ATP = 5-amino-1-(5-phospho-beta-D-ribosyl)imidazole + ADP + phosphate + H(+) [RHEA:23032]
  Location: Cytoplasm
  Evidence for the pathway: by sequence model

Sub-pathway: 5-amino-1-(5-phospho-D-ribosyl)imidazole-4-carboxamide from 5-amino-1-(5-phospho-D-ribosyl)imidazole-4-carboxylate
Step 1 of 2: Phosphoribosylaminoimidazole-succinocarboxamide synthase, gene purC (ECIAI1_2527), UniProt B7M7H9, EC 6.3.2.6
  5-amino-1-(5-phospho-D-ribosyl)imidazole-4-carboxylate + L-aspartate + ATP = (2S)-2-[5-amino-1-(5-phospho-beta-D-ribosyl)imidazole-4-carboxamido]succinate + ADP + phosphate + 2 H(+) [RHEA:22628]
  Evidence for the pathway: by sequence model

Sub-pathway: 5-formamido-1-(5-phospho-D-ribosyl)imidazole-4-carboxamide from 5-amino-1-(5-phospho-D-ribosyl)imidazole-4-carboxamide (10-formyl THF route)
Step 1 of 1: Bifunctional purine biosynthesis protein PurH, gene purH (ECIAI1_4221), UniProt B7M7R5, EC 2.1.2.3, 3.5.4.10
  (6R)-10-formyltetrahydrofolate + 5-amino-1-(5-phospho-beta-D-ribosyl)imidazole-4-carboxamide = 5-formamido-1-(5-phospho-D-ribosyl)imidazole-4-carboxamide + (6S)-5,6,7,8-tetrahydrofolate [RHEA:22192]
  IMP + H2O = 5-formamido-1-(5-phospho-D-ribosyl)imidazole-4-carboxamide [RHEA:18445]
  Evidence for the pathway: by sequence model

Sub-pathway: IMP from 5-formamido-1-(5-phospho-D-ribosyl)imidazole-4-carboxamide
Step 1 of 1: Bifunctional purine biosynthesis protein PurH, gene purH (ECIAI1_4221), UniProt B7M7R5, EC 2.1.2.3, 3.5.4.10
  (6R)-10-formyltetrahydrofolate + 5-amino-1-(5-phospho-beta-D-ribosyl)imidazole-4-carboxamide = 5-formamido-1-(5-phospho-D-ribosyl)imidazole-4-carboxamide + (6S)-5,6,7,8-tetrahydrofolate [RHEA:22192]
  IMP + H2O = 5-formamido-1-(5-phospho-D-ribosyl)imidazole-4-carboxamide [RHEA:18445]
  Evidence for the pathway: by sequence model
